Reaction catalysed:
- (20S)-protopanaxatriol + UDP-alpha-D-glucose = (20S)-ginsenoside Rh1 + UDP + H(+)
- (20S)-ginsenoside F1 + UDP-alpha-D-glucose = (20S)-ginsenoside Rg1 + UDP + H(+)
Rhea reactions: (20S)-ginsenoside F1 + UDP-alpha-D-glucose = (20S)-ginsenoside Rg1 + UDP + H(+) (RHEA:58008); (20S)-protopanaxatriol + UDP-alpha-D-glucose = (20S)-ginsenoside Rh1 + UDP + H(+) (RHEA:58952)
Pathways recorded on its proteins:
- Secondary metabolite biosynthesis; terpenoid biosynthesis (1)

Swiss-Prot proteins (1 in 1 organisms):
- Panax ginseng (Korean ginseng): UGT100 (A0A0K0PVW1)

This is EC 2.4.1.367, ginsenoside 6-O-glucosyltransferase.
Other names: UGTPg100
Class: Transferases (EC 2.-.-.-) > Glycosyltransferases (EC 2.4.-.-) > Hexosyltransferases (EC 2.4.1.-)
Comments:
- The enzyme, characterized from the plant Panax ginseng, glucosylates the C-6 position of protopanaxatriol and ginsenoside F1.
